Organisms with evidence: Watasenia scintillans
Source: MetaCyc
The source copy stores no step order; order and directions below are inferred from shared metabolites.

Reactions in order:
1. coelenterazine disulfonate + ATP => adenylylcoelenterazine disulfonate + diphosphate
   enzyme: Watasenia-type luciferase [Watasenia scintillans], encoded by wsluc1
2. adenylylcoelenterazine disulfonate + oxygen + H2O => coelenterazine disulfonate dioxetanone + AMP + 2 H+
   enzyme: Watasenia-type luciferase [Watasenia scintillans], encoded by wsluc1
3. coelenterazine disulfonate dioxetanone => excited-state coelenteramide disulfonate anion + CO2
   enzyme: Watasenia-type luciferase [Watasenia scintillans], encoded by wsluc1
4. excited-state coelenteramide disulfonate anion + H+ => ground-state coelenteramide disulfonate + hν (spontaneous)
   enzyme: enzyme [Watasenia scintillans], encoded by wsluc1

Genes (1): wsluc1

The pathway described above is: squid bioluminescence

Identifier: PWY-7916
Synonyms: Watasenia bioluminescence
Pathway class: Bioluminescence
Expected taxonomic range: Mollusca
